5-L-GLUTAMYL-L-AMINO-ACID (cpd22139) in ModelSEED biochemistry

formula C7H10N2O5R, charge -1; SMILES *[C@H](NC(=O)CC[C@H]([NH3+])C(=O)[O-])C(=O)[O-]

Synonyms: a 5-L-glutamyl-L-amino acid

MetaCyc 5-L-GLUTAMYL-L-AMINO-ACID

Formed in:
- 5-L-GLUTAMYL-PEPTIDE + Amino-Acids-20 <=> 5-L-GLUTAMYL-L-AMINO-ACID + Peptides (rxn19758, EC 2.3.2.2)
- GSH + Amino-Acids-20 <=> Cys-Gly + 5-L-GLUTAMYL-L-AMINO-ACID (rxn24179, EC 2.3.2.2)
- Leukotriene C4 + Amino-Acids-20 <=> LTD4 + 5-L-GLUTAMYL-L-AMINO-ACID (rxn26969, EC 2.3.2.2)
- Amino-Acids-20 + RCTR1 <=> 5-L-GLUTAMYL-L-AMINO-ACID + RCTR2 (rxn57476)
- Amino-Acids-20 + PCTR1 <=> 5-L-GLUTAMYL-L-AMINO-ACID + PCTR2 (rxn57811)
- Amino-Acids-20 + (13R)-S-glutathionyl-(14S)-hydroxy-(4Z,7Z,9E,11E,16Z,19Z)-docosahexaenoate <=> 5-L-GLUTAMYL-L-AMINO-ACID + (13R)-S-cysteinylglycinyl-(14S)-hydroxy-(4Z,7Z,9E,11E,16Z,19Z)-docosahexaenoate (rxn58093)
Consumed in:
- 5-L-GLUTAMYL-L-AMINO-ACID <=> 5-Oxoproline + L-2-AMINO-ACID (rxn19757, EC 2.3.2.4)
- 5-L-GLUTAMYL-L-AMINO-ACID <=> 5-Oxoproline + L-Amino-Acids (rxn42684, EC 4.3.2.9)